Organisms with evidence: Staphylococcus aureus, Streptococcus pneumoniae, Streptomyces sp. XZQH13, Bacillus subtilis subsp. subtilis str. 168, Bacillus spizizenii str. W23, Arabidopsis thaliana, Escherichia coli str. K-12 substr. MG1655, Homo sapiens, Mus musculus, Lathyrus oleraceus, Leishmania major, Mycoplasmoides pneumoniae M129, Haloferax volcanii, Saccharomyces cerevisiae, Cucumis melo, Synechocystis sp. PCC 6803
Source: MetaCyc
The source copy stores no step order; order and directions below are inferred from shared metabolites.

Reaction steps:
1. UDP-N-acetyl-α-D-glucosamine + di-trans,octa-cis-undecaprenyl phosphate => N-acetyl-α-D-glucosaminyl-phospho-ditrans,octacis-undecaprenol + UDP (EC 2.4.2.-)
   enzyme: undecaprenyl phosphate-N-acetyl-α-D-glucosamine transferase [Staphylococcus aureus], encoded by gtlA (A0A033V6J6)
   follows step 3
2. N-acetyl-α-D-glucosaminyl-phospho-ditrans,octacis-undecaprenol => N-acetyl-α-D-glucosaminyl-phospho-ditrans,octacis-undecaprenol [out]
   no enzyme is linked to this step in the database
3. N-acetyl-α-D-glucosaminyl-phospho-ditrans,octacis-undecaprenol + 1,2-diacyl-3-O-[6-O-(sn-glycerol phospho)n-(sn-glycerol phospho)-(β-D-glucopyranosyl-(1->6)-O-β-D-glucopyranosyl)]-sn-glycerol => 1,2-diacyl-3-O-[6-O-(2-O-N-acetyl-α-D-glucosamine-sn-glycerol phospho)n-(sn-glycerol phospho)-(β-D-glucopyranosyl-(1->6)-O-β-D-glucopyranosyl)]-sn-glycerol + di-trans,octa-cis-undecaprenyl phosphate + H+ (EC 2.4.2.-)
   no enzyme is linked to this step in the database
   follows step 1, 8
4. ATP + D-alanine + a holo [D-alanyl carrier protein] => a D-alanyl-[D-alanyl carrier protein] + AMP + diphosphate (EC 6.2.1.54)
   enzyme: D-alanine--[D-alanyl carrier protein] ligase [Streptococcus pneumoniae], encoded by dltA (spr1982)
   enzyme: D-alanine--[D-alanyl carrier protein] ligase [Staphylococcus aureus], encoded by dltA (SAOUHSC_00869)
   enzyme: D-alanine--[D-alanyl carrier protein] ligase [Streptomyces sp. XZQH13], encoded by astC (A0A023J9T3)
   enzyme: D-alanine--[D-alanyl carrier protein] ligase [Bacillus subtilis], encoded by dltA (BSU38500); located in cytosol
   enzyme: D-alanine--[D-alanine carrier protein] ligase [Bacillus subtilis], encoded by dltA (E0TWR6)
   follows step 6
5. an L-1-phosphatidyl-sn-glycerol => an L-1-phosphatidyl-sn-glycerol [out]
   no enzyme is linked to this step in the database
   follows step 12, 7
6. a D-alanyl-[D-alanyl carrier protein] + an L-1-phosphatidyl-sn-glycerol [out] => 2-O-D-alanyl-1-O-phosphatidylglycerol [out] + a holo [D-alanyl carrier protein] (EC 2.3.2.M5)
   enzyme: D-alanine carrier protein:PG D-alanyltransferase [Bacillus subtilis], encoded by dltD (E0TWR9), dltD (BSU38530)
   enzyme: D-alanine carrier protein:PG D-alanyltransferase [Streptococcus pneumoniae], encoded by dltD (Q8DN13)
   enzyme: D-alanine carrier protein:PG D-alanyltransferase [Staphylococcus aureus], encoded by dltD (SAOUHSC_00872)
   follows step 12, 4, 7
7. 2-O-D-alanyl-1-O-phosphatidylglycerol + 1,2-diacyl-3-O-[6-O-(2-O-N-acetyl-α-D-glucosamine-sn-glycerol phospho)n-(sn-glycerol phospho)-(β-D-glucopyranosyl-(1->6)-O-β-D-glucopyranosyl)]-sn-glycerol => an L-1-phosphatidyl-sn-glycerol + type I lipoteichoic acid (EC 2.3.1.M32)
   enzyme: PG:lipoteichoic acid D-alanyltransferase [Staphylococcus aureus], encoded by dltB (Q2FZW5)
   follows step 3
8. an L-1-phosphatidyl-sn-glycerol + 1,2-diacyl-3-O-[6-O-(sn-glycerol phospho)-(β-D-glucopyranosyl-(1->6)-O-β-D-glucopyranosyl)]-sn-glycerol => 1,2-diacyl-3-O-[6-O-(sn-glycerol phospho)n-(sn-glycerol phospho)-(β-D-glucopyranosyl-(1->6)-O-β-D-glucopyranosyl)]-sn-glycerol + a 1,2-diacyl-sn-glycerol (EC 2.7.8.M4)
   enzyme: lipoteichoic acid glycerol phosphate polymerase [Staphylococcus aureus], encoded by ltaS (SAOUHSC_00728); located in plasma membrane (sensu Gram-positive Bacteria)
   follows step 14, 12, 5
9. ATP + a 1,2-diacyl-sn-glycerol => H+ + a 1,2-diacyl-sn-glycerol 3-phosphate + ADP (EC 2.7.1.107)
   enzyme: diacylglycerol kinase [Arabidopsis thaliana], encoded by DGK7 (At4g30340); activated by Li+, sodium chloride, Triton X-100
   enzyme: diacylglycerol kinase [Staphylococcus aureus], encoded by dagK (SAR1989); cofactors: Mg2+
   enzyme: diacylglycerol kinase [Arabidopsis thaliana], encoded by DGK2 (At5g63770)
   enzyme: diacylglycerol kinase, gene not recorded; activated by a cardiolipin, deoxycholate, Triton X-100, an L-1-phosphatidyl-sn-glycerol, a phosphatidylinositol
   enzyme: diacylglycerol kinase [Escherichia coli], encoded by dgkA (b4042); cofactors: Mg2+, Mn2+; activated by a cardiolipin, a phospholipid; inhibited by 1,3-dioctanoylglycerol, 1,2-dioctanoyl-1-amino-2,3-propanediol, sn-1,2-di(2-propylpentanoyl)glycerol, Ca2+, 1,3-dioctanoyl-1,2,3-butanetriol, 2,3-dioctanoylglyceramide, a 1,2-diacyl-sn-glycerol, 1,2-di-O-octylglycerol, 1,2-dioctanoyl-1,2,3-butanetriol, 1,2-di-S-octyl-1,2-dimercapto-3-propanol, 1,2-dioctanoyl-1,2,6-hexanetriol, 2-oleoylglycerol, 1,2-dioctanoyl-3-methyl-1,2,3-butanetriol, 1-monopalmitoylethylene glycol, 1,2-dioctanoyl-1,2,4-butanetriol; located in inner membrane (sensu Gram-negative Bacteria)
   follows step 14
10. CTP + a 1,2-diacyl-sn-glycerol 3-phosphate + H+ => a CDP-diacylglycerol + diphosphate (EC 2.7.7.41)
   enzyme: phosphatidate cytidylyltransferase [Arabidopsis thaliana], encoded by VTE5 (At5g04490); located in chloroplast membrane
   enzyme: phosphatidate cytidylyltransferase, gene not recorded (protein phosphatidate cytidylyltransferase 1)
   enzyme: CTP:phosphatidate cytidyltransferase [Escherichia coli], encoded by cdsA (b0175); located in inner membrane (sensu Gram-negative Bacteria)
   enzyme: CDP-diacylglycerol synthase [Arabidopsis thaliana], encoded by AT1G62430 (At1g62430); located in membrane
   enzyme: CDP-diacylglycerol synthase, gene not recorded
   enzyme: phosphatidate cytidylyltransferase [Staphylococcus aureus], encoded by cdsA (SAV1261)
   enzyme: phosphatidate cytidylyltransferase [Homo sapiens], encoded by CDS1; located in membrane, endoplasmic reticulum
   enzyme: phosphatidate cytidylyltransferase [Homo sapiens], encoded by CDS2; located in mitochondrial inner membrane
11. a CDP-diacylglycerol + sn-glycerol 3-phosphate => CMP + 1-(3-sn-phosphatidyl)-sn-glycerol 3-phosphate + H+ (EC 2.7.8.5)
   enzyme: phosphatidylglycerolphosphate synthase, gene not recorded; cofactors: Mn2+; activated by Triton X-100
   enzyme: CDP-diacylglycerol glycerol-3-phosphate 3-phosphatidyltransferase [Arabidopsis thaliana], encoded by PGPS1 (At2g39290); cofactors: Mn2+; activated by Triton X-100; inhibited by Ca2+
   enzyme: CDP-diacylglycerol--glycerol-3-phosphate 3-phosphatidyltransferase [Staphylococcus aureus], encoded by pgsA (Q2FZ11)
   enzyme: CDP-diacylglycerol--glycerol-3-phosphate 3-phosphatidyltransferase [Homo sapiens], encoded by PGS1 (Q32NB8)
   enzyme: phosphatidylglycerolphosphate synthase [Arabidopsis thaliana], encoded by PGPS2 (At3g55030); cofactors: Mn2+; activated by Triton X-100; inhibited by Ca2+
   enzyme: CDP-diacylglycerol—glycerol-3-phosphate 3-phosphatidyltransferase [Escherichia coli], encoded by pgsA (b1912); cofactors: Mg2+; inhibited by Ca2+, a CDP-diacylglycerol, a CDP-diacylglycerol (uncompetitive), L-glyceraldehyde 3-phosphate (competitive), sn-glycerol 3-phosphate; located in inner membrane (sensu Gram-negative Bacteria)
12. 1-(3-sn-phosphatidyl)-sn-glycerol 3-phosphate + H2O => an L-1-phosphatidyl-sn-glycerol + phosphate (EC 3.1.3.27)
   enzyme: phosphatidylglycerophosphatase [Staphylococcus aureus], encoded by pgpB (Q2FYL6)
   enzyme: phosphatidylglycerophosphatase [Escherichia coli], encoded by pgpB (b1278); located in inner membrane (sensu Gram-negative Bacteria), outer membrane (sensu Gram-negative Bacteria)
   enzyme: phosphatidylglycerolphosphate phosphatase, gene not recorded; cofactors: Mg2+; inhibited by Mn2+, Triton X-100
   enzyme: phosphatidylglycerophosphatase [Escherichia coli], encoded by pgpC (b2560); cofactors: Mg2+; inhibited by phosphate, Hg2+, sodium fluoride; located in inner membrane (sensu Gram-negative Bacteria)
   enzyme: phosphatidylglycerophosphatase [Escherichia coli], encoded by pgpA (b0418); cofactors: Mg2+; located in inner membrane (sensu Gram-negative Bacteria)
13. a 1,2-diacyl-3-O-[β-D-glucopyranosyl-(1->6)-O-β-D-glucopyranosyl]-sn-glycerol => a 1,2-diacyl-3-O-[β-D-glucopyranosyl-(1->6)-O-β-D-glucopyranosyl]-sn-glycerol [out]
   enzyme: diglucosyl-diacylglycerol transporter, gene not recorded
   follows step 17
14. an L-1-phosphatidyl-sn-glycerol + a 1,2-diacyl-3-O-[β-D-glucopyranosyl-(1->6)-O-β-D-glucopyranosyl]-sn-glycerol => 1,2-diacyl-3-O-[6-O-(sn-glycerol phospho)-(β-D-glucopyranosyl-(1->6)-O-β-D-glucopyranosyl)]-sn-glycerol + a 1,2-diacyl-sn-glycerol (EC 2.7.8.M3)
   enzyme: lipoteichoic acid glycerol phosphate primase [Staphylococcus aureus], encoded by ltaS (SAOUHSC_00728); located in plasma membrane (sensu Gram-positive Bacteria)
   follows step 17, 12, 7, 5
15. α-D-glucopyranose 1-phosphate + UTP + H+ <=> UDP-α-D-glucose + diphosphate (EC 2.7.7.64, 2.7.7.9)
   enzyme: UDP-glucose pyrophosphorylase [Mus musculus], encoded by Ugp2 (Q91ZJ5)
   enzyme: UTP—glucose-1-phosphate uridylyltransferase [Escherichia coli], encoded by galU (b1236); cofactors: Mg2+; located in cytosol
   enzyme: UDP-glucose pyrophosphorylase, gene not recorded
   enzyme: UTP-glucose-1-phosphate uridylyltransferase [Bacillus subtilis], encoded by gtaB (BSU35670)
   enzyme: UTP:glucose-1-phosphate uridylyltransferase [Arabidopsis thaliana], encoded by AT5G52560 (At5g52560)
   enzyme: UDP-D-glucose pyrophosphorylase [Pisum sativum], encoded by USP (Q5W915); activated by Mg2+, Mn2+; inhibited by diphosphate
   enzyme: UTP--glucose-1-phosphate uridylyltransferase [Staphylococcus aureus], encoded by gtaB (SAOUHSC_02801)
   enzyme: UDP-glucose pyrophosphorylase [Leishmania major], encoded by USP (D3G6S4)
   enzyme: UDP-glucose pyrophosphorylase [Mycoplasma pneumoniae], encoded by galU (MPN_667)
   enzyme: UDP-glucose pyrophosphorylase [Arabidopsis thaliana], encoded by UGP (At3g03250)
   enzyme: UDP-glucose pyrophosphorylase [Homo sapiens], encoded by UGP2 (Q16851)
   enzyme: UTP--glucose-1-phosphate uridylyltransferase [Haloferax volcanii], encoded by aglF (HVO_1527)
   enzyme: glucose-1-phosphate uridylyltransferase [Arabidopsis thaliana], encoded by AT2G35020.1 (At2g35020)
   enzyme: UDP-glucose pyrophosphorylase [Saccharomyces cerevisiae], encoded by UGP1 (YKL035W); cofactors: Mg2+; inhibited by CDTA
   enzyme: UDP-galactose/glucose pyrophosphorylase [Cucumis melo], encoded by UGGPase (Q0GZS3)
16. UDP-α-D-glucose + a 1,2-diacyl-sn-glycerol => a 1,2-diacyl-3-O-(β-D-glucopyranosyl)-sn-glycerol + UDP + H+ (EC 2.4.1.336)
   enzyme: diacylglycerol β-glucosyltransferase [Staphylococcus aureus], encoded by ugtP (SAOUHSC_00953)
   enzyme: monoglucosyldiacylglycerol synthase [Synechocystis sp. PCC 6803], encoded by mgdA (sll1377); cofactors: Mg2+
   follows step 14, 8
17. UDP-α-D-glucose + a 1,2-diacyl-3-O-(β-D-glucopyranosyl)-sn-glycerol => a 1,2-diacyl-3-O-[β-D-glucopyranosyl-(1->6)-O-β-D-glucopyranosyl]-sn-glycerol + UDP + H+ (EC 2.4.1.315)
   enzyme: diglucosyl diacylglycerol synthase (1,6-linking) [Staphylococcus aureus], encoded by ugtP (SAOUHSC_00953)
   follows step 15

Genes (35): gtlA, dltA, astC, dltD, dltB, ltaS, DGK7, dagK, DGK2, dgkA, VTE5, cdsA, AT1G62430, CDS1, CDS2, PGPS1, pgsA, PGS1, PGPS2, pgpB, pgpC, pgpA, Ugp2, galU, gtaB, AT5G52560, USP, UGP, UGP2, aglF, AT2G35020.1, UGP1, UGGPase, ugtP, mgdA

This is the pathway type I lipoteichoic acid biosynthesis (S. aureus)

Identifier: PWY-7817
Pathway class: Teichoic Acid Biosynthesis
Expected taxonomic range: Bacillota
